7-benzyloxy-4-trifluoromethylcoumarin
Equus caballus, Comparative Toxicogenomics Database, MeSH C419147

Interactions in context:
- CYP3A94 protein results in increased metabolism of 7-benzyloxy-4-trifluoromethylcoumarin (PMID 24479850)
- Ketoconazole inhibits the reaction [CYP3A94 protein results in increased metabolism of 7-benzyloxy-4-trifluoromethylcoumarin] (PMID 24479850)
- CYP3A95 protein results in increased metabolism of 7-benzyloxy-4-trifluoromethylcoumarin (PMID 24479850)
- Ketoconazole inhibits the reaction [CYP3A95 protein results in increased metabolism of 7-benzyloxy-4-trifluoromethylcoumarin] (PMID 24479850)
- Troleandomycin inhibits the reaction [CYP3A95 protein results in increased metabolism of 7-benzyloxy-4-trifluoromethylcoumarin] (PMID 24479850)
